CDH13 (cadherin 13, H-cadherin (heart))
Signalling relations curated in SPIKE. Organism: Homo sapiens.

Upstream: ATM regulates (effect not stated) CDH13 by phosphorylation. Shelly